Schematic overview of the flavonoid biosynthetic pathway in Arabidopsis (based on ; )
Genome-Wide Analysis of Hydrogen Peroxide-Regulated Gene Expression in Arabidopsis Reveals a High Light-Induced Transcriptional Cluster Involved in Anthocyanin Biosynthesis. Sandy Vanderauwera, et al. Plant Physiol. 2005 Oct;139(2):806-821. PMC1255997, F6

Schematic overview of the flavonoid biosynthetic pathway in Arabidopsis (based on ; ). Catalyzing enzymes, AGI codes, and corresponding genetic loci in parentheses are indicated. Graphs represent the expression profiles of the corresponding genes in response to 0, 3, and 8 h of HL irradiation: solid line, control; dashed, CAT2HP1. Dashed arrows indicate different branches of the flavonoid pathway involved in the biosynthesis of other flavonoids or secondary metabolites that were not activated in the experiment. The names of the major classes of (flavonoid) end products are boxed. C4H, Cinnamate-4-hydroxylase; ACC, acetyl-CoA carboxylase; CHI, chalcone isomerase; F3H, flavonone 3-hydroxylase; F3′H, flavonoid 3′ hydroxylase; DFR, dihydroflavonol reductase; ANS/LDOX, anthocyanidin synthase/leucoanthocyanidin dioxygenase; UFGT, UDP-Glc:flavonoid glycosyltransferase; GST, glutathione S-transferase; TT, testa transparent; DIN, dark-inducible.
